Compound: 11alpha,15alpha-Dihydroxypregn-4-ene-3,20-dione
KEGG compound C15002

Properties:
* Formula: C21H30O4
* Exact mass: 346.2144
* Mol weight: 346.46

Cross-references:
* PubChem: 17395999
* ChEBI: 79525
* NIKKAJI: J2.460.105F
